Reaction: 1,2-Diacyl-sn-glycerol(14:0/20:5(5Z,8Z,11Z,14Z,17Z)) + Phosphatidylcholine(18:0/16:1(9Z)) = 1-18:0-2-lysophosphatidylcholine + Triacylglycerol (14:0/20:5(5Z,8Z,11Z,14Z,17Z)/16:1(9Z))
Not balanced or not checked.
Compounds:
- 1,2-Diacyl-sn-glycerol(14:0/20:5(5Z,8Z,11Z,14Z,17Z)) (MNXM1091508; biggM:12dgr140205n3)
- Phosphatidylcholine(18:0/16:1(9Z)) (MNXM1093750; biggM:pc1801619Z)
- 1-18:0-2-lysophosphatidylcholine (MNXM1091651; biggM:1agpc180)
- Triacylglycerol (14:0/20:5(5Z,8Z,11Z,14Z,17Z)/16:1(9Z)) (MNXM1094164; biggM:tag140205n31619Z)

The same reaction in each source database:
- BiGG: 1-18:0-2-lysophosphatidylcholine + Triacylglycerol (14:0/20:5(5Z,8Z,11Z,14Z,17Z)/16:1(9Z)) = 1,2-Diacyl-sn-glycerol(14:0/20:5(5Z,8Z,11Z,14Z,17Z)) + Phosphatidylcholine(18:0/16:1(9Z))

Names: Phospholipid: diacylglycerol acyltransferase (14:0/20:5(5Z,8Z,11Z,14Z,17Z)/16:1(9Z))

Source identifiers: BiGG PLDAGAT_MYRS_EPA_HDE_PC_4_c
MetaNetX MNXR161663
